Biosynthesis of dipicolinate

Organism: Bacillus subtilis 168
Source: SubtiWiki functional category

Genes and their functions:
- spoVFA (BSU_16730): dipicolic acid production
   product: dipicolinate synthase (subunit A)
   reaction: (S)-2,3-dihydrodipicolinate + NADP+ => dipicolinate + H+ + NADPH (according to UniProt)
- spoVFB (BSU_16740): dipicolic acid production
   product: dipicolinate synthase (subunit B)
   reaction: (S)-2,3-dihydrodipicolinate + NADP+ => dipicolinate + H+ + NADPH (according to UniProt)

Parent categories: Metabolism > Additional metabolic pathways > Miscellaneous metabolic pathways
